Curated chemical-gene interactions, Comparative Toxicogenomics Database (part 1 of 14)
Organism: Mus musculus

The compound results in increased expression of mRNA:
- Cfd, Fabp4 (PMID 9564879)
- Dct, Tyr (PMID 21972008)
- Pde4b (PMID 20711499)
- Ptgs2 (PMID 15213229)
- Tyrp1 (PMID 26748310)

The compound results in increased expression of protein:
- Pde5a, Scnn1b (PMID 20613715)
- Mitf (PMID 21972008)

The compound results in increased phosphorylation of protein:
- Acaca (PMID 18390901)
- Creb1 (PMID 21972008)

The compound results in decreased expression of mRNA:
- Il2, Tnf (PMID 20711499)

The compound results in increased expression of protein modified form:
- Pde5a (PMID 20613715)

Interactions in context:
- [Dexamethasone co-treated with Rosiglitazone co-treated with the compound co-treated with INS1 protein] results in increased expression of ABCA1 mRNA (PMID 16054899)
- [15-deoxy-delta(12,14)-prostaglandin J2 co-treated with Dexamethasone co-treated with the compound co-treated with INS1 protein] results in increased expression of ACAA2 mRNA (PMID 34323617)
- [the compound co-treated with Dexamethasone co-treated with INS1 protein] results in increased expression of ACAA2 mRNA (PMID 23428407)
- [Roscovitine co-treated with Dexamethasone co-treated with the compound co-treated with INS1 protein] results in increased expression of ACAA2 mRNA (PMID 34323617)
- [Rosiglitazone co-treated with Dexamethasone co-treated with the compound co-treated with INS1 protein] results in increased expression of ACAA2 mRNA (PMID 34323617)
- [the compound co-treated with bisphenol A co-treated with INS protein] results in increased expression of ACACA protein (PMID 26820058)
- [the compound co-treated with butylbenzyl phthalate co-treated with INS protein] results in increased expression of ACACA protein (PMID 26820058)
- [the compound co-treated with Dexamethasone co-treated with INS1 protein] results in decreased phosphorylation of ACACA protein (PMID 25559859)
- [the compound co-treated with Dexamethasone co-treated with INS1 protein] results in increased expression of ACACA mRNA (PMID 23428407)
- [the compound co-treated with Dexamethasone co-treated with INS1 protein] results in increased expression of ACACA protein (PMID 31199990)
- [the compound co-treated with Dexamethasone co-treated with INS protein] results in increased expression of ACACA mRNA (PMID 30721698)
- [Acrylamide co-treated with the compound co-treated with Dexamethasone co-treated with INS1 protein] results in decreased phosphorylation of ACACA protein (PMID 30409764)
- [Dexamethasone co-treated with the compound co-treated with INS1 protein co-treated with Quercetin] results in increased phosphorylation of ACACA protein (PMID 18586010)
- [INS1 protein co-treated with Dexamethasone co-treated with the compound] results in increased phosphorylation of ACACA protein (PMID 30446312)
- Ivermectin inhibits the reaction [[the compound co-treated with Dexamethasone co-treated with INS1 protein] results in increased expression of ACACA protein] (PMID 31199990)
- pentagalloylglucose inhibits the reaction [[the compound co-treated with Dexamethasone co-treated with INS protein] results in increased expression of ACACA mRNA] (PMID 30721698)
- rotenoisin A promotes the reaction [[INS1 protein co-treated with Dexamethasone co-treated with the compound] results in increased phosphorylation of ACACA protein] (PMID 30446312)
- Silybin inhibits the reaction [[the compound co-treated with Dexamethasone co-treated with INS1 protein] results in decreased phosphorylation of ACACA protein] (PMID 25559859)
- [bisphenol A co-treated with the compound co-treated with Dexamethasone co-treated with INS protein] results in increased expression of ACACB mRNA (PMID 30665118)
- [bisphenol A metabolite co-treated with the compound co-treated with Dexamethasone co-treated with INS protein] results in increased expression of ACACB mRNA (PMID 30665118)
- [the compound co-treated with Dexamethasone co-treated with INS1 protein] results in increased expression of ACADM mRNA (PMID 23428407)
- [the compound co-treated with Dexamethasone co-treated with INS protein] results in increased expression of ACADM mRNA (PMID 24848799)
- [the compound co-treated with Dexamethasone co-treated with INS1 protein] results in increased expression of ACADVL mRNA (PMID 23428407)
- [the compound co-treated with Dexamethasone co-treated with INS1 protein] results in increased expression of ACO2 mRNA (PMID 23428407)
- [the compound co-treated with Dexamethasone co-treated with INS protein] results in increased expression of ACO2 mRNA (PMID 24848799)
- [the compound co-treated with Dexamethasone co-treated with INS1 protein] results in increased expression of ACOX1 mRNA (PMID 23428407)
- [the compound co-treated with Dexamethasone co-treated with INS1 protein] results in increased expression of ACSL1 mRNA (PMID 23428407)
- [Dexamethasone co-treated with Rosiglitazone co-treated with the compound co-treated with INS1 protein] results in increased expression of ACSL1 mRNA (PMID 16054899)
- EGF protein inhibits the reaction [[Dexamethasone co-treated with Rosiglitazone co-treated with the compound co-treated with INS1 protein] results in increased expression of ACSL1 mRNA] (PMID 16054899)
- Tetrachlorodibenzodioxin inhibits the reaction [[Dexamethasone co-treated with Rosiglitazone co-treated with the compound co-treated with INS1 protein] results in increased expression of ACSL1 mRNA] (PMID 16054899)
- [Dexamethasone co-treated with Rosiglitazone co-treated with the compound co-treated with INS1 protein] results in increased expression of ACSL4 mRNA (PMID 16054899)
- [Dexamethasone co-treated with Rosiglitazone co-treated with the compound co-treated with INS1 protein] results in decreased expression of ACTA2 mRNA (PMID 16054899)
- [INS1 protein co-treated with Dexamethasone co-treated with the compound] inhibits the reaction [TGFB1 protein results in increased expression of ACTA2 protein] (PMID 27396813)
- Tetrachlorodibenzodioxin promotes the reaction [[Dexamethasone co-treated with Rosiglitazone co-treated with the compound co-treated with INS1 protein] results in decreased expression of ACTA2 mRNA] (PMID 16054899)
- [Dexamethasone co-treated with Rosiglitazone co-treated with the compound co-treated with INS1 protein] results in decreased expression of ACTB mRNA (PMID 16054899)
- Tetrachlorodibenzodioxin promotes the reaction [[Dexamethasone co-treated with Rosiglitazone co-treated with the compound co-treated with INS1 protein] results in decreased expression of ACTB mRNA] (PMID 16054899)
- [Dexamethasone co-treated with Rosiglitazone co-treated with the compound co-treated with INS1 protein] results in decreased expression of ACTC1 mRNA (PMID 16054899)
- Tetrachlorodibenzodioxin promotes the reaction [[Dexamethasone co-treated with Rosiglitazone co-treated with the compound co-treated with INS1 protein] results in decreased expression of ACTC1 mRNA] (PMID 16054899)
- [Dexamethasone co-treated with Rosiglitazone co-treated with the compound co-treated with INS1 protein] results in decreased expression of ACTG2 mRNA (PMID 16054899)
- [Dexamethasone co-treated with Rosiglitazone co-treated with the compound co-treated with INS1 protein] results in increased expression of ADAM12 mRNA (PMID 16054899)
- [Dexamethasone co-treated with Rosiglitazone co-treated with the compound co-treated with INS1 protein] results in increased expression of ADAMTS1 mRNA (PMID 16054899)
- [licarin A affects the susceptibility to [INS protein co-treated with the compound co-treated with Dexamethasone]] which results in increased expression of ADCY3 mRNA (PMID 29288687)
- [Rosiglitazone affects the susceptibility to [INS protein co-treated with the compound co-treated with Dexamethasone]] which results in increased expression of ADCY3 mRNA (PMID 29288687)
- [licarin A affects the susceptibility to [INS protein co-treated with the compound co-treated with Dexamethasone]] which results in increased expression of ADCY6 mRNA (PMID 29288687)
- [licarin A affects the susceptibility to [INS protein co-treated with the compound co-treated with Dexamethasone]] which results in increased expression of ADCY8 mRNA (PMID 29288687)
- the compound promotes the reaction [ADCYAP1 protein affects the secretion of Acids] (PMID 20388963)
- [15-deoxy-delta(12,14)-prostaglandin J2 co-treated with Dexamethasone co-treated with the compound co-treated with INS1 protein] results in increased expression of ADIPOQ mRNA (PMID 34323617)
- [the compound co-treated with bisphenol A co-treated with INS protein] results in increased expression of ADIPOQ protein (PMID 26820058)
- [the compound co-treated with butylbenzyl phthalate co-treated with INS protein] results in increased expression of ADIPOQ mRNA (PMID 26820058)
- [the compound co-treated with butylbenzyl phthalate co-treated with INS protein] results in increased expression of ADIPOQ protein (PMID 26820058)
- [the compound co-treated with Dexamethasone co-treated with INS1 protein] results in increased expression of ADIPOQ mRNA (PMID 23428407, 23503329)
- [the compound co-treated with Dexamethasone co-treated with INS protein co-treated with Indomethacin] results in increased expression of ADIPOQ mRNA (PMID 30055130)
- [the compound co-treated with Dexamethasone co-treated with INS protein co-treated with Indomethacin] results in increased expression of ADIPOQ protein (PMID 30055130)
- 2,2',4,4',5-brominated diphenyl ether promotes the reaction [[Dexamethasone co-treated with the compound co-treated with INS protein] results in increased expression of ADIPOQ mRNA] (PMID 30903904)
- [2-ethylhexyldiphenylphosphate co-treated with Dexamethasone co-treated with the compound co-treated with INS1 protein] results in increased expression of ADIPOQ mRNA (PMID 36764644)
- bisphenol A inhibits the reaction [[INS protein co-treated with Dexamethasone co-treated with the compound] results in increased expression of ADIPOQ mRNA] (PMID 22197818)
- boric acid inhibits the reaction [[Dexamethasone co-treated with the compound co-treated with INS protein] results in increased expression of ADIPOQ mRNA] (PMID 28285642)
- boric acid inhibits the reaction [[Dexamethasone co-treated with the compound co-treated with INS protein] results in increased expression of and results in increased secretion of ADIPOQ protein] (PMID 28285642)
- butylbenzyl phthalate promotes the reaction [[INS protein co-treated with Dexamethasone co-treated with the compound] results in increased expression of ADIPOQ mRNA] (PMID 28595985)
- Curcumin inhibits the reaction [butylbenzyl phthalate promotes the reaction [[INS protein co-treated with Dexamethasone co-treated with the compound] results in increased expression of ADIPOQ mRNA]] (PMID 28595985)
- Curcumin inhibits the reaction [[INS protein co-treated with Dexamethasone co-treated with the compound] results in increased expression of ADIPOQ mRNA] (PMID 28595985)
- [Dexamethasone co-treated with the compound co-treated with INS1 protein] results in increased expression of ADIPOQ mRNA (PMID 23152186)
- [Dexamethasone co-treated with the compound co-treated with INS protein] results in increased expression of ADIPOQ mRNA (PMID 28031460, 28285642, 30903904)
- [Dexamethasone co-treated with the compound co-treated with INS protein] results in increased expression of and results in increased secretion of ADIPOQ protein (PMID 28285642)
- [Dexamethasone co-treated with Rosiglitazone co-treated with the compound co-treated with INS1 protein] results in increased expression of ADIPOQ mRNA (PMID 16054899)
- Diethylhexyl Phthalate promotes the reaction [[INS protein co-treated with Dexamethasone co-treated with the compound] results in increased expression of ADIPOQ mRNA] (PMID 22197818)
- Ethanol inhibits the reaction [[INS protein co-treated with the compound co-treated with Dexamethasone] results in increased secretion of ADIPOQ protein] (PMID 32171850)
- GHRL protein inhibits the reaction [[INS protein co-treated with the compound co-treated with Dexamethasone] results in increased secretion of ADIPOQ protein] (PMID 32171850)
- hispidulin inhibits the reaction [[the compound co-treated with Dexamethasone co-treated with INS protein co-treated with Indomethacin] results in increased expression of ADIPOQ mRNA] (PMID 30055130)
- hispidulin inhibits the reaction [[the compound co-treated with Dexamethasone co-treated with INS protein co-treated with Indomethacin] results in increased expression of ADIPOQ protein] (PMID 30055130)
- [INS protein co-treated with the compound co-treated with Dexamethasone] results in increased secretion of ADIPOQ protein (PMID 32171850)
- [INS protein co-treated with Dexamethasone co-treated with the compound] results in increased expression of ADIPOQ mRNA (PMID 22197818, 28595985)
- Palmitic Acid inhibits the reaction [[sodium arsenite co-treated with the compound co-treated with Dexamethasone co-treated with INS1 protein] results in decreased secretion of ADIPOQ protein] (PMID 34968464)
- [quinoxyfen co-treated with Dexamethasone co-treated with the compound co-treated with INS1 protein] results in increased secretion of ADIPOQ protein (PMID 34323617)
- [Roscovitine co-treated with Dexamethasone co-treated with the compound co-treated with INS1 protein] results in increased expression of ADIPOQ mRNA (PMID 34323617)
- [Rosiglitazone co-treated with the compound co-treated with Dexamethasone co-treated with INS1 protein] results in increased expression of ADIPOQ mRNA (PMID 23086663)
- [Rosiglitazone co-treated with Dexamethasone co-treated with the compound co-treated with INS1 protein] results in increased expression of ADIPOQ mRNA (PMID 34323617)
- [Rosiglitazone co-treated with Dexamethasone co-treated with the compound co-treated with INS1 protein] results in increased secretion of ADIPOQ protein (PMID 34323617)
- Rosiglitazone promotes the reaction [[INS protein co-treated with Dexamethasone co-treated with the compound] results in increased expression of ADIPOQ mRNA] (PMID 28595985)
- [sodium arsenite co-treated with the compound co-treated with Dexamethasone co-treated with INS1 protein] results in decreased expression of ADIPOQ mRNA (PMID 34968464)
- [sodium arsenite co-treated with the compound co-treated with Dexamethasone co-treated with INS1 protein] results in decreased expression of and results in decreased secretion of ADIPOQ protein (PMID 34968464)
- [sodium arsenite co-treated with Palmitic Acid co-treated with the compound co-treated with Dexamethasone co-treated with INS1 protein] results in decreased expression of ADIPOQ mRNA (PMID 34968464)
- [sodium arsenite co-treated with Palmitic Acid co-treated with the compound co-treated with Dexamethasone co-treated with INS1 protein] results in decreased expression of ADIPOQ protein (PMID 34968464)
- sodium arsenite inhibits the reaction [[Dexamethasone co-treated with the compound co-treated with INS1 protein] results in increased expression of ADIPOQ mRNA] (PMID 23152186)
- sodium pentaborate inhibits the reaction [[Dexamethasone co-treated with the compound co-treated with INS protein] results in increased expression of ADIPOQ mRNA] (PMID 28285642)
- sodium pentaborate inhibits the reaction [[Dexamethasone co-treated with the compound co-treated with INS protein] results in increased expression of and results in increased secretion of ADIPOQ protein] (PMID 28285642)
- [tetrabromobisphenol A co-treated with Dexamethasone co-treated with the compound co-treated with INS1 protein] results in increased expression of ADIPOQ mRNA (PMID 34323617)
- [tetrabromobisphenol A co-treated with Dexamethasone co-treated with the compound co-treated with INS1 protein] results in increased secretion of ADIPOQ protein (PMID 34323617)
- Tetrachlorodibenzodioxin inhibits the reaction [[Dexamethasone co-treated with Rosiglitazone co-treated with the compound co-treated with INS1 protein] results in increased expression of ADIPOQ mRNA] (PMID 16054899)
- tributyltin promotes the reaction [[INS protein co-treated with Dexamethasone co-treated with the compound] results in increased expression of ADIPOQ mRNA] (PMID 22197818)
- [triflumizol co-treated with the compound co-treated with Dexamethasone co-treated with INS1 protein] results in increased expression of ADIPOQ mRNA (PMID 23086663)
- [triphenyl phosphate co-treated with Dexamethasone co-treated with the compound co-treated with INS1 protein] results in increased expression of ADIPOQ mRNA (PMID 34323617)
- [triphenyl phosphate co-treated with Dexamethasone co-treated with the compound co-treated with INS1 protein] results in increased secretion of ADIPOQ protein (PMID 34323617)
- [the compound co-treated with Dexamethasone co-treated with INS1 protein] results in increased expression of ADIPOR2 mRNA (PMID 23428407)
- [Dexamethasone co-treated with Rosiglitazone co-treated with the compound co-treated with INS1 protein] results in decreased expression of ADM mRNA (PMID 16054899)
- [Dexamethasone co-treated with Rosiglitazone co-treated with the compound co-treated with INS1 protein] results in increased expression of ADRB2 mRNA (PMID 16054899)
- [licarin A affects the susceptibility to [INS protein co-treated with the compound co-treated with Dexamethasone]] which results in increased expression of ADRB3 mRNA (PMID 29288687)
- [mangiferin co-treated with the compound co-treated with Dexamethasone co-treated with INS1 protein] results in increased expression of ADRB3 protein (PMID 32417366)
- [Rosiglitazone co-treated with the compound co-treated with Dexamethasone co-treated with INS1 protein] results in increased expression of ADRB3 mRNA (PMID 32417366)
- [Rosiglitazone co-treated with the compound co-treated with Dexamethasone co-treated with INS1 protein] results in increased expression of ADRB3 protein (PMID 32417366)
- [the compound co-treated with Dexamethasone co-treated with INS1 protein] results in increased expression of AGPAT2 mRNA (PMID 23428407)
- [the compound co-treated with Dexamethasone co-treated with INS1 protein] results in increased expression of AGPAT3 mRNA (PMID 23428407)
- boric acid inhibits the reaction [[Dexamethasone co-treated with the compound co-treated with INS protein] results in increased expression of AGT mRNA] (PMID 28285642)
- [Dexamethasone co-treated with the compound co-treated with INS protein] results in increased expression of AGT mRNA (PMID 28285642)
- [Dexamethasone co-treated with Rosiglitazone co-treated with the compound co-treated with INS1 protein] results in increased expression of AGT mRNA (PMID 16054899)
- sodium pentaborate inhibits the reaction [[Dexamethasone co-treated with the compound co-treated with INS protein] results in increased expression of AGT mRNA] (PMID 28285642)
- [Dexamethasone co-treated with Rosiglitazone co-treated with the compound co-treated with INS1 protein] results in decreased expression of AHR mRNA (PMID 16054899)
- [Tetrachlorodibenzodioxin co-treated with EGF protein] inhibits the reaction [[Dexamethasone co-treated with Rosiglitazone co-treated with the compound co-treated with INS1 protein] results in decreased expression of AHR mRNA] (PMID 16054899)
- Tetrachlorodibenzodioxin inhibits the reaction [[Dexamethasone co-treated with Rosiglitazone co-treated with the compound co-treated with INS1 protein] results in decreased expression of AHR mRNA] (PMID 16054899)
- [the compound co-treated with Dexamethasone co-treated with INS protein] results in increased expression of AIFM2 mRNA (PMID 24848799)
- [Dexamethasone co-treated with Rosiglitazone co-treated with the compound co-treated with INS1 protein] results in decreased expression of AKAP12 mRNA (PMID 16054899)
- [the compound co-treated with Dexamethasone co-treated with INS protein] results in increased expression of AKR1B1 mRNA (PMID 24848799)
- [the compound co-treated with Dexamethasone co-treated with INS1 protein] results in increased phosphorylation of AKT1 protein (PMID 25559859)
- [bisphenol A co-treated with the compound co-treated with Dexamethasone co-treated with INS protein] results in increased expression of AKT1 mRNA (PMID 30665118)
- [bisphenol A co-treated with the compound co-treated with Dexamethasone co-treated with INS protein] results in increased phosphorylation of AKT1 protein (PMID 30665118)
- [Dexamethasone co-treated with the compound co-treated with INS1 protein] results in increased phosphorylation of AKT1 protein (PMID 32017950)
- Silybin inhibits the reaction [[the compound co-treated with Dexamethasone co-treated with INS1 protein] results in increased phosphorylation of AKT1 protein] (PMID 25559859)
- [Dexamethasone co-treated with Rosiglitazone co-treated with the compound co-treated with INS1 protein] results in increased expression of ALDH1A7 mRNA (PMID 16054899)
- [the compound co-treated with Dexamethasone co-treated with INS1 protein] results in increased expression of ANGPTL4 mRNA (PMID 23428407)
- [Dexamethasone co-treated with Rosiglitazone co-treated with the compound co-treated with INS1 protein] results in increased expression of ANGPTL4 mRNA (PMID 16054899)
- [Tetrachlorodibenzodioxin co-treated with EGF protein] inhibits the reaction [[Dexamethasone co-treated with Rosiglitazone co-treated with the compound co-treated with INS1 protein] results in increased expression of ANGPTL4 mRNA] (PMID 16054899)
- Tetrachlorodibenzodioxin inhibits the reaction [[Dexamethasone co-treated with Rosiglitazone co-treated with the compound co-treated with INS1 protein] results in increased expression of ANGPTL4 mRNA] (PMID 16054899)
- [Dexamethasone co-treated with Rosiglitazone co-treated with the compound co-treated with INS1 protein] results in decreased expression of ANXA3 mRNA (PMID 16054899)
- [Dexamethasone co-treated with Rosiglitazone co-treated with the compound co-treated with INS1 protein] results in decreased expression of ANXA6 mRNA (PMID 16054899)
- APCDD1 protein promotes the reaction [[INS protein co-treated with Dexamethasone co-treated with the compound] results in decreased expression of WNT10B protein] (PMID 28242765)
- APCDD1 protein promotes the reaction [[INS protein co-treated with Dexamethasone co-treated with the compound] results in decreased expression of WNT1 protein] (PMID 28242765)
- APCDD1 protein promotes the reaction [[INS protein co-treated with Dexamethasone co-treated with the compound] results in decreased expression of WNT3A protein] (PMID 28242765)
- APCDD1 protein promotes the reaction [[INS protein co-treated with Dexamethasone co-treated with the compound] results in increased expression of CEBPA protein] (PMID 28242765)
- APCDD1 protein promotes the reaction [[INS protein co-treated with Dexamethasone co-treated with the compound] results in increased expression of PPARG protein] (PMID 28242765)
- [Dexamethasone co-treated with Rosiglitazone co-treated with the compound co-treated with INS1 protein] results in increased expression of APCDD1 mRNA (PMID 16054899)
- [INS protein co-treated with Dexamethasone co-treated with the compound] results in increased expression of APCDD1 mRNA (PMID 28242765)
- [INS protein co-treated with Dexamethasone co-treated with the compound] results in increased expression of APCDD1 protein (PMID 28242765)
- [Dexamethasone co-treated with Rosiglitazone co-treated with the compound co-treated with INS1 protein] results in decreased expression of ARHGAP5 mRNA (PMID 16054899)
- EGF protein inhibits the reaction [[Dexamethasone co-treated with Rosiglitazone co-treated with the compound co-treated with INS1 protein] results in decreased expression of ARHGAP5 mRNA] (PMID 16054899)
- Tetrachlorodibenzodioxin inhibits the reaction [[Dexamethasone co-treated with Rosiglitazone co-treated with the compound co-treated with INS1 protein] results in decreased expression of ARHGAP5 mRNA] (PMID 16054899)
- [the compound co-treated with Dexamethasone co-treated with INS protein] results in increased expression of ARXES2 mRNA (PMID 24848799)
- [the compound co-treated with Dexamethasone co-treated with INS protein] results in increased expression of ASPA mRNA (PMID 24848799)
- 2,2',3',4,4',5-hexachlorobiphenyl inhibits the reaction [[Dexamethasone co-treated with INS1 protein co-treated with the compound] results in decreased expression of BCL2L1 protein] (PMID 29704545)
- [Dexamethasone co-treated with INS1 protein co-treated with the compound] results in decreased expression of BCL2L1 protein (PMID 29704545)
- 2,2',3',4,4',5-hexachlorobiphenyl inhibits the reaction [[Dexamethasone co-treated with INS1 protein co-treated with the compound] results in decreased expression of BIRC5 protein] (PMID 29704545)
- [Dexamethasone co-treated with INS1 protein co-treated with the compound] results in decreased expression of BIRC5 protein (PMID 29704545)
- [Dexamethasone co-treated with Rosiglitazone co-treated with the compound co-treated with INS1 protein] results in decreased expression of BMP4 mRNA (PMID 16054899)
- [BMP7 protein co-treated with INS1 protein co-treated with Triiodothyronine co-treated with the compound co-treated with Dexamethasone co-treated with Indomethacin co-treated with Nicotine] affects the expression of CS mRNA (PMID 33091441)
- [BMP7 protein co-treated with INS1 protein co-treated with Triiodothyronine co-treated with the compound co-treated with Dexamethasone co-treated with Indomethacin co-treated with Nicotine] affects the expression of HGF mRNA (PMID 33091441)
- [BMP7 protein co-treated with INS1 protein co-treated with Triiodothyronine co-treated with the compound co-treated with Dexamethasone co-treated with Indomethacin co-treated with Nicotine] affects the expression of MMP2 mRNA (PMID 33091441)
- [BMP7 protein co-treated with INS1 protein co-treated with Triiodothyronine co-treated with the compound co-treated with Dexamethasone co-treated with Indomethacin co-treated with Nicotine] affects the expression of PPARGC1A mRNA (PMID 33091441)
- [BMP7 protein co-treated with INS1 protein co-treated with Triiodothyronine co-treated with the compound co-treated with Dexamethasone co-treated with Indomethacin co-treated with Nicotine] affects the expression of PPARGC1A protein (PMID 33091441)
- [BMP7 protein co-treated with INS1 protein co-treated with Triiodothyronine co-treated with the compound co-treated with Dexamethasone co-treated with Indomethacin co-treated with Nicotine] affects the expression of PRDM16 mRNA (PMID 33091441)
- [BMP7 protein co-treated with INS1 protein co-treated with Triiodothyronine co-treated with the compound co-treated with Dexamethasone co-treated with Indomethacin co-treated with Nicotine] affects the expression of UCP1 mRNA (PMID 33091441)
- [BMP7 protein co-treated with INS1 protein co-treated with Triiodothyronine co-treated with the compound co-treated with Dexamethasone co-treated with Indomethacin co-treated with Nicotine] affects the expression of UCP1 protein (PMID 33091441)
- [BMP7 protein co-treated with INS1 protein co-treated with Triiodothyronine co-treated with the compound co-treated with Dexamethasone co-treated with Indomethacin co-treated with Nicotine] affects the expression of VEGFA mRNA (PMID 33091441)
- [licarin A affects the susceptibility to [INS protein co-treated with the compound co-treated with Dexamethasone]] which results in increased expression of BMP7 mRNA (PMID 29288687)
- [Dexamethasone co-treated with Rosiglitazone co-treated with the compound co-treated with INS1 protein] results in decreased expression of CACNA2D1 mRNA (PMID 16054899)
- [Dexamethasone co-treated with Rosiglitazone co-treated with the compound co-treated with INS1 protein] results in decreased expression of CALML4 mRNA (PMID 16054899)
- EGF protein inhibits the reaction [[Dexamethasone co-treated with Rosiglitazone co-treated with the compound co-treated with INS1 protein] results in decreased expression of CALML4 mRNA] (PMID 16054899)
- Tetrachlorodibenzodioxin inhibits the reaction [[Dexamethasone co-treated with Rosiglitazone co-treated with the compound co-treated with INS1 protein] results in decreased expression of CALML4 mRNA] (PMID 16054899)
- [Dexamethasone co-treated with Rosiglitazone co-treated with the compound co-treated with INS1 protein] results in increased expression of CAT mRNA (PMID 16054899)
- [Dexamethasone co-treated with Rosiglitazone co-treated with the compound co-treated with INS1 protein] results in decreased expression of CAV1 mRNA (PMID 16054899)
- [Dexamethasone co-treated with Rosiglitazone co-treated with the compound co-treated with INS1 protein] results in increased expression of CCL17 mRNA (PMID 16054899)
- TNF protein inhibits the reaction [[Zinc co-treated with Nickel co-treated with Cobalt co-treated with the compound co-treated with Dexamethasone co-treated with INS1 protein] results in increased expression of CCL17 mRNA] (PMID 23503329)

Compound: 1-Methyl-3-isobutylxanthine (MeSH D015056)
